# ydcL

Organism: Escherichia coli K-12 MG1655
Source: RegulonDB 14.5
Location: 1502457-1503125, forward strand
Promoter sequences: the transcription start is the capital letter

Genes in order:
1. ydcL (b1431): DUF3313 domain-containing lipoprotein YdcL

Transcription units:
- ydcL; activated by ppGpp, Rob. Weak evidence.
